Organism: Actinobacillus succinogenes (strain ATCC 55618 / DSM 22257 / CCUG 43843 / 130Z)

Member: 7-cyano-7-deazaguanine synthase, gene queC (Asuc_2017), UniProt A6VQW6, EC 6.3.4.20
  7-carboxy-7-carbaguanine + NH4(+) + 2 ATP => 7-cyano-7-carbaguanine + 2 AMP + 2 diphosphate + 2 H(+) [RHEA:27982]
  7-carboxy-7-carbaguanine + ATP + H(+) => 7-carboxyadenylyl-7-carbaguanine + diphosphate [RHEA:85175]
  7-carboxyadenylyl-7-carbaguanine + NH4(+) => 7-amido-7-carbaguanine + AMP + 2 H(+) [RHEA:85179]
  7-amido-7-carbaguanine + ATP => 7-iminomethyladenylyl-7-carbaguanine + diphosphate [RHEA:85183]
  7-iminomethyladenylyl-7-carbaguanine => 7-cyano-7-carbaguanine + AMP + H(+) [RHEA:85187]
  Cofactors: Zn(2+)
  Evidence for the pathway: by sequence model

Pathway: 7-cyano-7-deazaguanine biosynthesis (purine metabolism) in Actinobacillus succinogenes (strain ATCC 55618 / DSM 22257 / CCUG 43843 / 130Z).
